MNXR189213: Cholest-5-Ene-3Beta, 7Alpha-Diol 3Beta-Dehydrogenase

Reaction: NADH (MNXM10) + (25R)-7alpha,26-dihydroxycholest-4-en-3-one (MNXM1103706) + H(+) (MNXM1) = (25R)-cholest-5-en-3beta,7alpha,26-triol (MNXM1104086) + NAD(+) (MNXM8)
Mass and charge balanced.
Compounds:
- NADH (MNXM10; chebi:57945), C21H27N7O14P2, charge -2, SMILES NC(=O)C1=CN([C@@H]2O[C@H](COP(=O)([O-])OP(=O)([O-])OC[C@H]3O[C@@H](N4C=NC5=C4N=CN=C5N)[C@H](O)[C@@H]3O)[C@@H](O)[C@H]2O)C=CC1
- (25R)-7alpha,26-dihydroxycholest-4-en-3-one (MNXM1103706; chebi:87476), C27H44O3, charge 0, SMILES C[C@@H](CO)CCC[C@@H](C)[C@H]1CC[C@H]2[C@@H]3[C@H](O)CC4=CC(=O)CC[C@]4(C)[C@H]3CC[C@]12C
- H(+) (MNXM1; mnx:PROTON), H, charge 1, SMILES [H+]
- (25R)-cholest-5-en-3beta,7alpha,26-triol (MNXM1104086; chebi:76592), C27H46O3, charge 0, SMILES C[C@@H](CO)CCC[C@@H](C)[C@H]1CC[C@H]2[C@@H]3[C@H](O)C=C4C[C@@H](O)CC[C@]4(C)[C@H]3CC[C@]12C
- NAD(+) (MNXM8; chebi:57540), C21H26N7O14P2, charge -1, SMILES NC(=O)C1=CC=C[N+]([C@@H]2O[C@H](COP(=O)([O-])OP(=O)([O-])OC[C@H]3O[C@@H](N4C=NC5=C4N=CN=C5N)[C@H](O)[C@@H]3O)[C@@H](O)[C@H]2O)=C1
EC numbers: 1.1.1.181 (cholest-5-ene-3beta,7alpha-diol 3beta-dehydrogenase)

The same reaction in each source database:
- BiGG HMR_1766 (Cholest-5-Ene-3Beta, 7Alpha-Diol 3Beta-Dehydrogenase): H+ + Nicotinamide adenine dinucleotide - reduced + 7Alpha,26-Dihydroxycholest-4-En-3-One = Nicotinamide adenine dinucleotide + 7-alpha,27-Dihydroxycholesterol
- KEGG R08724 (7alpha,27-dihydroxycholesterol:NAD+ 3-oxidoreductase): 7alpha,27-Dihydroxycholesterol + NAD+ <=> 7alpha,26-Dihydroxy-4-cholesten-3-one + NADH + H+
- Rhea 47180: (25R)-cholest-5-en-3beta,7alpha,26-triol + NAD(+) = (25R)-7alpha,26-dihydroxycholest-4-en-3-one + NADH + H(+)
- ModelSEED rxn14174 (7alpha,27-dihydroxycholesterol:NAD+ 3-oxidoreductase; R08724): NAD + 7alpha,27-Dihydroxycholesterol = NADH + H+ + 7alpha,26-Dihydroxy-4-cholesten-3-one
- VMH HMR_1766: Nicotinamide adenine dinucleotide + 7alpha,26-dihydroxycholesterol => h + Nicotinamide adenine dinucleotide - reduced + 7Alpha,26-Dihydroxycholest-4-En-3-One
